# geranylgeranyl diphosphate synthase, type I
KEGG ortholog K13787
Symbol: idsA
EC: 2.5.1.1, 2.5.1.10, 2.5.1.29

Reactions catalysed
Dimethylallyl diphosphate + Isopentenyl diphosphate <=> Diphosphate + Geranyl diphosphate (R01658)
Geranyl diphosphate + Isopentenyl diphosphate <=> Diphosphate + trans,trans-Farnesyl diphosphate (R02003)
trans,trans-Farnesyl diphosphate + Isopentenyl diphosphate <=> Diphosphate + Geranylgeranyl diphosphate (R02061)

Pathways
Terpenoid backbone biosynthesis (map00900)
Biosynthesis of various other secondary metabolites (map00997)
Metabolic pathways (map01100)
Biosynthesis of secondary metabolites (map01110)

Modules
C10-C20 isoprenoid biosynthesis, bacteria (M00364)
C10-C20 isoprenoid biosynthesis, archaea (M00365)
Cyclooctatin biosynthesis, dimethylallyl-PP + isopentenyl-PP => cyclooctatin (M00921)

Functional classification
KEGG Orthology (KO) > Brite Hierarchies > Protein families: metabolism > Prenyltransferases
Enzymes > 2. Transferases > 2.5  Transferring alkyl or aryl groups, other than methyl groups > 2.5.1  Transferring alkyl or aryl groups, other than methyl groups (only sub-subclass identified to date) > 2.5.1.1  dimethylallyltranstransferase
Enzymes > 2. Transferases > 2.5  Transferring alkyl or aryl groups, other than methyl groups > 2.5.1  Transferring alkyl or aryl groups, other than methyl groups (only sub-subclass identified to date) > 2.5.1.10  (2E,6E)-farnesyl diphosphate synthase
Enzymes > 2. Transferases > 2.5  Transferring alkyl or aryl groups, other than methyl groups > 2.5.1  Transferring alkyl or aryl groups, other than methyl groups (only sub-subclass identified to date) > 2.5.1.29  geranylgeranyl diphosphate synthase
Prenyltransferases > Terpene biosynthesis > Prenyl diphosphate synthase

Genes in model organisms
Mycobacterium tuberculosis H37Rv: grcC2, idsA2, idsB, idsA1

Cross-references
COG: COG0142
GO: 0004161 0004337 0004311

References
Ohnuma S et al. Archaebacterial ether-linked lipid biosynthetic gene. Expression cloning, sequencing, and characterization of geranylgeranyl-diphosphate synthase. J Biol Chem 269:14792-7 (1994) PMID:8182085
Vandermoten S et al. New insights into short-chain prenyltransferases: structural features, evolutionary history and potential for selective inhibition. Cell Mol Life Sci 66:3685-95 (2009) doi:10.1007/s00018-009-0100-9
